N-decanoylglycine + 2 L-ascorbate + O2 = N-decanoyl-(2S)-hydroxyglycine + 2 monodehydro-L-ascorbate radical + H2O
Rhea reaction RHEA:58608

Participants:
- N-decanoylglycine [N-decanoylglycinate]: CHEBI:142680; formula C12H22NO3, charge -1; SMILES CCCCCCCCCC(=O)NCC(=O)[O-]
- O2 [dioxygen]: CHEBI:15379; formula O2, charge 0; SMILES O=O
- 2 x L-ascorbate: CHEBI:38290; formula C6H7O6, charge -1; SMILES O=C1O[C@H]([C@@H](O)CO)C([O-])=C1O
- N-decanoyl-(2S)-hydroxyglycine [N-decanoyl-(2S)-hydroxyglycinate]: CHEBI:142692; formula C12H22NO4, charge -1; SMILES CCCCCCCCCC(=O)N[C@@H](O)C(=O)[O-]
- H2O [water]: CHEBI:15377; formula H2O, charge 0; SMILES O
- 2 x monodehydro-L-ascorbate radical [monodehydro-L-ascorbate(1−)]: CHEBI:59513; formula C6H6O6, charge -1; SMILES [O]C1=C([O-])C(=O)O[C@@H]1[C@@H](O)CO
Reaction SMILES (left to right): CCCCCCCCCC(=O)NCC(=O)[O-].[H][C@]1([C@@H](O)CO)OC(=O)C(O)=C1[O-].[H][C@]1([C@@H](O)CO)OC(=O)C(O)=C1[O-].O=O>>CCCCCCCCCC(=O)N[C@@H](O)C(=O)[O-].[H][C@]1([C@@H](O)CO)OC(=O)C([O-])=C1[O].[H][C@]1([C@@H](O)CO)OC(=O)C([O-])=C1[O].[H]O[H]
Status: approved, chemically balanced.
Specific form of: an N-acylglycine + 2 L-ascorbate + O2 = an N-acyl-(2S)-hydroxyglycine + 2 monodehydro-L-ascorbate radical + H2O (RHEA:59296)

Enzymes curated in Swiss-Prot (4 proteins, 4 organisms):
- Rattus norvegicus (Rat): Pam, Peptidylglycine alpha-amidating monooxygenase (P14925; experimental; PMID:10079066)
- Bos taurus (Bovine): PAM, Peptidyl-glycine alpha-amidating monooxygenase (P10731; by similarity)
- Homo sapiens (Human): PAM, Peptidyl-glycine alpha-amidating monooxygenase (P19021; by similarity)
- Mus musculus (Mouse): Pam, Peptidyl-glycine alpha-amidating monooxygenase (P97467; by similarity)

Literature: PMID:10079066
